4-O-indol-3-ylacetyl-beta-D-glucose (cpd27276) in ModelSEED biochemistry

formula C16H19NO7, charge 0, mass 337.0; SMILES O=C(Cc1c[nH]c2ccccc12)O[C@H]1[C@H](O)[C@@H](O)[C@H](O)O[C@@H]1CO; InChIKey XSNPKRVRWPBMKE-JPIRQXTESA-N

Synonyms: 4-O-(indol-3-ylacetyl)-beta-D-glucose; indole-3-acetyl-beta-4-D-glucose

MetaCyc INDOLE-3-ACETYL-BETA-4-D-GLUCOSE

Formed in:
- Indole-3-acetyl-beta-1-D-glucose <=> 4-O-indol-3-ylacetyl-beta-D-glucose (rxn23833)
Consumed in:
- H2O + 4-O-indol-3-ylacetyl-beta-D-glucose => H+ + beta-D-Glucose + Indoleacetate (rxn23836, EC 3.1.-.-)
- H2O + 4-O-indol-3-ylacetyl-beta-D-glucose => D-Glucose + H+ + Indoleacetate (rxn42733)